Pathway figure: Demystifying the Neuroprotective Role of Neuropeptides in Parkinson’s Disease: A Newfangled and Eloquent Therapeutic Perspective
Paper: Demystifying the Neuroprotective Role of Neuropeptides in Parkinson’s Disease: A Newfangled and Eloquent Therapeutic Perspective. Tapan Behl, et al. Int J Mol Sci. 2022 May;23(9):4565. PMC9099669, F6

Caption: Highlighting the neuroprotective role of neuropeptide Y in Parkinson’s disease. NPY exhibits its significant nerve cell protective action upon interacting with DA-forming cells by means of Y2R. NPY stimulates the two, namely the Akt signaling pathway and the MAPK signaling pathway and contributes to the enhanced viability of DA-forming nerve cells of the nigral area of the encephalon. In addition, NPY exerts its nerve cell protective action by suppressing the microglia, which in turn suppresses the NO formation and IL-1β liberation, and finally results in the suppression of inflammation. Furthermore, NPY, via stimulating the PI3K-XBP1s-Bip/GRP78 signaling pathway, suppresses the ER stress-provoked nerve cell demise, and ultimately contributes to neuroprotection. Moreover, therapy with the assistance of NPY de-escalated the stimulation/operation of caspase-3 and caspase-4, which consequently suppressed the programmed cell death and ER stress-triggered nerve cell demise and contributed to nerve cell protection in PD. Subtraction symbol indicates inhibitory/suppressing action, while addition symbol indicates stimulatory action. NPY, neuropeptide Y; Y2R,Y2 receptor; DArgic, dopaminergic; SN, substantia nigra; MAPK, mitogen-activated protein kinase; NO, nitric oxide; IL-1β, interleukin-1β; PI3K, phosphoinositide 3-kinase; XBP1s, spliced form of X-box binding protein 1; BiP, binding immunoglobulin protein; GRP78, 78-kDa glucose-regulated protein; ER stress, endoplasmic reticulum stress; DA, dopamine; PD, Parkinson’s disease; ↑, increasing; ↓, decreasing.
